IMP biosynthesis via de novo pathway in Caldivirga maquilingensis (strain ATCC 700844 / DSM 13496 / JCM 10307 / IC-167)

Class: Purine metabolism

Sub-pathway: 5-amino-1-(5-phospho-D-ribosyl)imidazole from N(2)-formyl-N(1)-(5-phospho-D-ribosyl)glycinamide
Step 1 of 2: Phosphoribosylformylglycinamidine synthase subunit PurL, gene purL (Cmaq_0668), UniProt A8MCK2, EC 6.3.5.3
  N(2)-formyl-N(1)-(5-phospho-beta-D-ribosyl)glycinamide + L-glutamine + ATP + H2O = 2-formamido-N(1)-(5-O-phospho-beta-D-ribosyl)acetamidine + L-glutamate + ADP + phosphate + H(+) [RHEA:17129]
  Location: Cytoplasm
  Evidence for the pathway: by sequence model

Sub-pathway: 5-amino-1-(5-phospho-D-ribosyl)imidazole-4-carboxamide from 5-amino-1-(5-phospho-D-ribosyl)imidazole-4-carboxylate
Step 1 of 2: Phosphoribosylaminoimidazole-succinocarboxamide synthase, gene purC (Cmaq_0664), UniProt A8MCJ8, EC 6.3.2.6
  5-amino-1-(5-phospho-D-ribosyl)imidazole-4-carboxylate + L-aspartate + ATP = (2S)-2-[5-amino-1-(5-phospho-beta-D-ribosyl)imidazole-4-carboxamido]succinate + ADP + phosphate + 2 H(+) [RHEA:22628]
  Evidence for the pathway: by sequence model

Sub-pathway: 5-formamido-1-(5-phospho-D-ribosyl)imidazole-4-carboxamide from 5-amino-1-(5-phospho-D-ribosyl)imidazole-4-carboxamide (formate route)
Step 1 of 1: 5-formaminoimidazole-4-carboxamide-1-(beta)-D-ribofuranosyl 5'-monophosphate synthetase, gene purP (Cmaq_0022), UniProt A8M9J5, EC 6.3.4.23
  5-amino-1-(5-phospho-beta-D-ribosyl)imidazole-4-carboxamide + formate + ATP = 5-formamido-1-(5-phospho-D-ribosyl)imidazole-4-carboxamide + ADP + phosphate [RHEA:24836]
  Cofactors: Mg(2+), Mn(2+)
  Evidence for the pathway: by sequence model
